EC 4.2.1.92: hydroperoxide dehydratase (BRENDA) (part 4 of 4)
Reaction: (9Z,11E,15Z)-(13S)-hydroperoxyoctadeca-9,11,15-trienoate = (9Z,15Z)-(13S)-12,13-epoxyoctadeca-9,11,15-trienoate + H2O

Protein in Pisum sativum: studied in [Mukhtarova 2011]
Natural substrates and products in Pisum sativum: 13-HPL and 9-HPL activities on oxylipins, traumatin derivatives, in different plant organs, overview [Mukhtarova 2011]
Source tissue in Pisum sativum: leaf (9-HPL and 13-HPL activity, increasing with leaf age, no AOS activity, overview) [Mukhtarova 2011]; root (9-HPL and 13-HPL activity, increasing with age, no AOS activity, overview) [Mukhtarova 2011]; seedling [Mukhtarova 2011]
Names used in Pisum sativum: 13-HPL [Mukhtarova 2011]; 9-HPL [Mukhtarova 2011]; allene oxide synthase [Mukhtarova 2011]; AOS [Mukhtarova 2011]; hydroperoxide lyase [Mukhtarova 2011]; AOS belongs to the CYP74 family [Mukhtarova 2011]

Protein in Parthenium argentatum: studied in [Brash 2009]
Metals and ions in Parthenium argentatum: heme (CYP74 heme is strongly hold in place than usual via ionic interactions with its proprionate groups) [Brash 2009]
Function in Parthenium argentatum: physiological function (is a potential rubber transferase, the enzyme polymerizes thousands of isoprenes into molecules of rubber. Plays no role in jasmonate biosynthesis) [Brash 2009]
Source tissue in Parthenium argentatum: CYP74A2 is most abundant in rubber, accounting for about 50% of the protein content [Brash 2009]
Molecular weight in Parthenium argentatum: 53000 Da [Brash 2009]
Crystal structure in Parthenium argentatum: is a typical P450, the loop forms a compact beta-turn and incorporates the most typical P450 consensus sequence, FXXG, followed by three residues (XRX) followed by CXG encompassing the cysteine. CYP74 heme is strongly hold in place than usual via ionic interactions with its proprionate groups [Brash 2009]
Names used in Parthenium argentatum: allene oxide synthase [Brash 2009]; AOS [Brash 2009]; CYP742 [Brash 2009]

Protein in Nostoc punctiforme: Npun_R5468 (B2J5P3) (gene Npun_R5468) [Brash 2014]
Substrates and products in Nostoc punctiforme: (8E,10S,12Z)-10-hydroperoxyoctadeca-8,12-dienoic acid -> (8E)-10-oxodecenoic acid + 1-octen-3-ol + (2Z)-octen-1-ol (the catalase-related hemoprotein reacts rapidly and specifically with linoleate 10S-hydroperoxide with a hydroperoxide lyase activity specific for the 10S-hydroperoxy enantiomer; product: in a 3:1 ratio, strict enzymatic control in formation of the 3R alcohol configuration with 99% enantiomeric excess) [Brash 2014]; the enzyme mainly acts as an oleate or linoleate dioxygenase, albeit with alpha-linolenic acid very competitive at low substrate concentrations, substrate specificity and kinetics, overview [Brash 2014]
Subunits in Nostoc punctiforme: x * 45000, about, sequence calculation [Brash 2014]
Molecular weight in Nostoc punctiforme: 45000 Da (x * 45000, about, sequence calculation) [Brash 2014]
Cloning in Nostoc punctiforme: gene Npun_R5468, expression of the enzyme with N- or C-terminal His6 tags in Escherichia coli strain BL21(DE3) [Brash 2014]
Purification in Nostoc punctiforme: recombinant N- or C-terminal His6-tagged enzyme from Escherichia coli strain BL21(DE3) by nickel affinity chromatography and dialysis [Brash 2014]
Names used in Nostoc punctiforme: 10S-hydroperoxide lyase [Brash 2014]; Npun_R5469 [Brash 2014]

Protein in Gracilariopsis lemaneiformis: studied in [Hamberg 1993, Hamberg 1995]
Reaction and mechanism in Gracilariopsis lemaneiformis: (9Z,11E,15Z)-(13S)-hydroperoxyoctadeca-9,11,15-trienoate = (9Z,15Z)-(13S)-12,13-epoxyoctadeca-9,11,15-trienoate + H2O (mechanism) [Hamberg 1995]
Substrates and products in Gracilariopsis lemaneiformis: (12R)-hydroperoxy-(5Z,8Z,10E,14Z)-eicosatetraenoic acid -> (8R)-hydroxy-(11R,12R)-epoxyeicosa-(5Z,9E,14Z)-trienoic acid + H2O (intramolecular oxygenation with retention of the configuration of the carbon atom hydroxylated) [Hamberg 1993]; overview on substrates, configurations and mechanism [Hamberg 1995]
Inhibitors (-) in Gracilariopsis lemaneiformis: nordihydroguaiaretic acid [Hamberg 1993]
Localisation in Gracilariopsis lemaneiformis: equally distributed between the high speed supernatant and particulate fractions [Hamberg 1993]
Molecular weight in Gracilariopsis lemaneiformis: 40000-45000 Da (gel filtration, 2 bands of enzyme activity, MW 220000 and MW 40000-45000) [Hamberg 1993]; 220000 Da (gel filtration, 2 bands of enzyme activity, MW 220000 and MW 40000-45000) [Hamberg 1993]

Protein in Passiflora edulis: A7XY79 (Passiflora f. edulis flavicarpa) [Siqueira-Junior 2008]
Natural substrates and products in Passiflora edulis: allene oxide synthase is a key cytochrome P450 enzyme in the oxylipin pathway leading to allene oxide synthase-derived jasmonates [Siqueira-Junior 2008]
Substrates and products in Passiflora edulis: (13S)-hydroperoxy-(9Z,11E)-octadecadienoic acid -> (12S,13S)-oxido-(9Z,11)-octadecadienoic acid + H2O [Siqueira-Junior 2008]
Activators (+) in Passiflora edulis: mechanical wounding and methyl jasmonate treatment induce the accumulation of AOS transcripts [Siqueira-Junior 2008]
Localisation in Passiflora edulis: chloroplast [Siqueira-Junior 2008]
Source tissue in Passiflora edulis: leaf [Siqueira-Junior 2008]
Names used in Passiflora edulis: allene oxide synthase [Siqueira-Junior 2008]; AOS [Siqueira-Junior 2008]

Protein in Saprolegnia parasitica: studied in [Hamberg 1989, Hamberg 1995]
Reaction and mechanism in Saprolegnia parasitica: (9Z,11E,15Z)-(13S)-hydroperoxyoctadeca-9,11,15-trienoate = (9Z,15Z)-(13S)-12,13-epoxyoctadeca-9,11,15-trienoate + H2O (mechanism) [Hamberg 1995]
Substrates and products in Saprolegnia parasitica: (13S)-hydroperoxy-(9Z,11E)-octadecadienoic acid -> (12S,13S)-oxido-(9Z,11)-octadecadienoic acid + H2O ((S)-hydroperoxy-(9Z,11E)-octadecadienoic acid is a poor substrate; product: products are: (11R,12R)-epoxy-(13S)-hydroxy-(9Z)-octadecenoic acid + (9S,10R)-epoxy-(13S)-hydroxy-(11E)-octadecenoic acid) [Hamberg 1989]; (9S)-hydroperoxy-(10E,12Z)-octadecadienoic acid -> 10-oxo-(9R)-hydroxy-cis-12-octadecadienoic acid + H2O ((S)-hydroperoxy-(10E,12Z)-octadecadienoic acid is a poor substrate; product: products: (10R,11R)-epoxy-(9S)-hydroxy-(12Z)-octadecenoic acid + (12R,13S)-epoxy-(9S)-hydroxy-(10E)-octadecenoic acid) [Hamberg 1989]; (13S)-hydroperoxy-(9Z,11E)-octadecadienoic acid -> (12S,13S)-oxido-(9Z,11)-octadecadienoic acid + H2O [Hamberg 1995]; overview on substrates, configurations and mechanism [Hamberg 1995]
Localisation in Saprolegnia parasitica: particle-bound [Hamberg 1989]

Protein in Homo sapiens: studied in [Yu 2003]
Substrates and products in Homo sapiens: (12R)-hydroperoxy-(5Z,8Z,10E,14Z)-eicosatetraenoic acid -> (8R)-hydroxy-(11R,12R)-epoxyeicosa-(5Z,9E,14Z)-trienoic acid + H2O (poor substrate) [Yu 2003]; (12S)-hydroperoxy-(5Z,8Z,10E,14Z)-eicosatetraenoic acid -> (10R)-hydroxy-(11S,12S)-epoxyeicosa-(5Z,8Z,14Z)-trienoic acid + (8R)-hydroxy-(11S,12S)-epoxyeicosa-(5Z,9E,14Z)-trienoic acid + H2O (product: the former being a isomer of hepoxilin A3, ration of products is 2:1) [Yu 2003]; (5Z,8Z,11E,13Z,15S)-15-hydroperoxyicosa-5,8,11,13-tetraenoic acid -> 14,15-hepoxilin A3 + 14,15-hepoxilin B3 + H2O (poor substrate) [Yu 2003]; (8R)-hydroperoxy-(9Z,12Z)-octadecadienoic acid -> (7S,8S)-dihydroxy-(9Z,12Z)-octadecadienoic acid + H2O (poor substrate) [Yu 2003]
Application in Homo sapiens: medicine (enzyme is involved in skin differentiation and etiology of ichthyosiform diseases) [Yu 2003]

Protein in Lasiodiplodia theobromae: i.e. Botryodiplodia theobromae, no activity in strain CBS 122127 [Jerneren 2012]
Natural substrates and products in Lasiodiplodia theobromae: (9R)-hydroperoxy-(10E,12Z,15Z)-octadecatrienoic acid -> 9-hydroxy-10-oxo-(12Z,15Z)-octadecadienoic acid [Jerneren 2012]
Function in Lasiodiplodia theobromae: metabolism (jasmonic acid is synthesized from linolenic acid (18:3n-3) by sequential action of 13-lipoxygenase, allene oxide synthase, and allene oxide cyclase) [Jerneren 2012]
Source tissue in Lasiodiplodia theobromae: mycelium [Jerneren 2012]
Names used in Lasiodiplodia theobromae: allene oxide synthase [Jerneren 2012]; AOS [Jerneren 2012]

Protein in Nicotiana tabacum: studied in [Toporkova 2013]
Substrates and products in Nicotiana tabacum: (9S,10E,12Z)-9-hydroperoxy-10,12-octadecadienoic acid -> ? (the divinyl ether synthase enzyme mutant V379F shows allene oxide synthase activity, producing the typical allene oxide synthase product alpha-ketol, and lacks divinyl ether synthase activity in contrast to the wild-type divinyl ether synthase CYP74D3) [Toporkova 2013]; (9Z,11E,13S,15Z)-13-hydroperoxy-9,11,15-octadecatrienoic acid -> ? (the divinyl ether synthase enzyme mutant V379F shows allene oxide synthase activity, producing the typical allene oxide synthase product alpha-ketol, and lacks divinyl ether synthase activity in contrast to the wild-type divinyl ether synthase CYP74D3) [Toporkova 2013]
Variants in Nicotiana tabacum: V379F (the divinyl ether synthase enzyme mutant V379F shows allene oxide synthase activity, producing the typical allene oxide synthase product alpha-ketol, and lacks divinyl ether synthase activity in contrast to the wild-type divinyl ether synthase CYP74D3) [Toporkova 2013]
Names used in Nicotiana tabacum: allene oxide synthase [Toporkova 2013]; AOS [Toporkova 2013]

Protein in Fusarium oxysporum Fo5176: F9F4K7 (gene FOXB_01332) [Hoffmann 2013b]
Natural substrates and products in Fusarium oxysporum Fo5176: (9S)-hydroperoxy-(10E,12Z)-octadecadienoic acid -> (9S,10)-epoxy-(10Z,12Z)-octadecadienoic acid + H2O (recombinant FOXB_01332 oxidizes 18:2n-6 to (9S)-hydroperoxy-(10E,12Z)-octadecadienoic acid by hydrogen abstraction and antarafacial insertion of molecular oxygen and sequentially to an allene oxide, (9S,10)-epoxy-(10Z,12Z)-octadecadienoic acid, which gives nonenzymatic hydrolysis products alpha- and gamma-ketols) [Hoffmann 2013b]; FOXB_01332 is a linoleate 9-dioxygenase with homology to animal heme peroxidases and a 9-dioxygenase-allene oxide synthase fusion protein [Hoffmann 2013b]
Substrates and products in Fusarium oxysporum Fo5176: (9Z,11E,13R)-13-hydroperoxyoctadeca-9,11-dienoic acid -> 11-hydroxy-12(13)-epoxy-octadecadienoic acid + 9-hydroxy-12(13)-epoxy-octadecadienoic acid + H2O [Hoffmann 2013b]; 13-hydroperoxy-(10E,12Z)-octadecadienoic acid -> 11-hydroxy-12(13)-epoxy-octadecadienoic acid + 9-hydroxy-12(13)-epoxy-octadecadienoic acid + H2O [Hoffmann 2013b]; (9S)-dioxygenase-allene oxide synthase converts 9S-hydroperoxyoctadecadienoic acid to alpha- and gamma-ketols, likely formed by hydrolysis of (9S,10)-(10)-epoxy-(10Z,12Z)-octadecadienoic acid, along with small amounts of epoxy alcohols. The (9R)-hydroperoxyoctadecadienoic acid preparation contains a few percent (9S)-hydroperoxyoctadecadienoic acid, and only the latter is apparently transformed to an alpha-ketol by (9S)-dioxygenase-allene oxide synthase. (13S)-hydroperoxyoctadecadienoic acid, (13S)-hydroxy-(10E,12Z,15Z)-octadecatrienoicacid, (13R)-hydroperoxyoctadecadienoic acid, and (13R)-hydroxy-(10E,12Z,15Z)-octadecatrienoicacid are not transformed to detectable amounts of allene oxides/alpha-ketols, but variable amounts of epoxy alcohols accumulate, mass spectrometric analysis of products, substrate specificity, overview [Hoffmann 2013b]

Protein in Phaseolus vulgaris: french bean [Kermasha 1986]
Natural substrates and products in Phaseolus vulgaris: (13S)-hydroperoxy-(9Z,11E)-octadecadienoic acid -> (12,13S)-oxido-(9Z,11)-octadecadienoic acid + H2O [Kermasha 1986]
Substrates and products in Phaseolus vulgaris: (13S)-hydroperoxy-(9Z,11E)-octadecadienoic acid -> (12S,13S)-oxido-(9Z,11)-octadecadienoic acid + H2O (substrate listed without specification of steroisomer used; product: products are 10,13-dihydroxyoctadec-11-enoic acid + 12,13-dihydroxyoctadec-9-enoic acid + trace amounts of 9,12-dihydroxyoctadec-10-enoic acid) [Kermasha 1986]
Source tissue in Phaseolus vulgaris: seed (sprouted, cotyledons) [Kermasha 1986]
pH optimum in Phaseolus vulgaris: 7.2 [Kermasha 1986]

Protein in Hordeum vulgare: studied in [Lulai 1981]
Source tissue in Hordeum vulgare: caryopsis (acrospire) [Lulai 1981]; embryo (quiescent barley) [Lulai 1981]; enzyme is bound in a catalytically active state to the insoluble barley grist [Lulai 1981]; rootlet (of germinating barley) [Lulai 1981]

Protein in Rattus norvegicus: studied in [Kupfer 2001]
Reaction and mechanism in Rattus norvegicus: (9Z,11E,15Z)-(13S)-hydroperoxyoctadeca-9,11,15-trienoate = (9Z,15Z)-(13S)-12,13-epoxyoctadeca-9,11,15-trienoate + H2O (mechanism) [Kupfer 2001]
Cofactors in Rattus norvegicus: cytochrome P450 [Kupfer 2001]
Localisation in Rattus norvegicus: microsome [Kupfer 2001]
Source tissue in Rattus norvegicus: liver [Kupfer 2001]

Protein in Oryctolagus cuniculus: studied in [Chawengsub 2008]
Substrates and products in Oryctolagus cuniculus: (15S)-hydroperoxyeicosatetraenoic acid -> (15S)-hydroxy-11,12-epoxyeicosatrienoic acid + H2O [Chawengsub 2008]
Source tissue in Oryctolagus cuniculus: aorta [Chawengsub 2008]
Names used in Oryctolagus cuniculus: hydroperoxide isomerase [Chawengsub 2008]

Protein in Acaryochloris marina: studied in [Brash 2009]
Names used in Acaryochloris marina: allene oxide synthase [Brash 2009]; AOS [Brash 2009]

Protein in Aspergillus terreus A1156: ATEG_02036 (Q0CW98) (gene ATEG_02036; gene ATEG_02036) [Hoffmann 2013a]
Natural substrates and products in Aspergillus terreus A1156: (9R,10E,12Z)-9-hydroperoxy-10,12-octadecadienoic acid -> (9R,10)-10-epoxy-(10Z,12Z)-octadecadienoic acid (product: an unstable allene oxide) [Hoffmann 2013a]
Substrates and products in Aspergillus terreus A1156: Asn964 may facilitate homolytic cleavage of the dioxygen bond of (9R)-hydroperoxy-10(E),12(Z)-octadecadienoic acid with formation of compound II. No activity with 18:2n-6 [Hoffmann 2013a]

Protein in Fusarium graminearum PH-1: FGRAMPH1_01T05341 (I1REW2) (i.e. Gibberella zeae) [Teder 2017]
Natural substrates and products in Fusarium graminearum PH-1: (13S)-hydroperoxy-(9Z,11E)-octadecadienoic acid -> (12,13S)-oxido-(9Z,11)-octadecadienoic acid + H2O [Teder 2017]
Substrates and products in Fusarium graminearum PH-1: mechanism of formation of fatty acid diepoxy ketone, overview. No reaction with 9R- and 9S-hydroperoxy-9,11-octadecadienoates. Peroxidase assay monitoring the oxidation of 2,2'-azino-bis(3-ethylbenzothiazoline)-6-sulphonic acid (ABTS), enzyme Fg-cat exhibits robust activity (kcat 550 s/1) using the 13S-hydroperoxy-C18 fatty acids as the oxidizing co-substrate [Teder 2017]

Protein in Avena sativa: oat [Heimann 1973]
Substrates and products in Avena sativa: linolic acid hydroperoxide + H2O -> 9,12,13-trihydroxy-trans-10-octadecenoic acid + 9,10,13-trihydroxy-trans-11-octadecenoic acid [Heimann 1973]

Protein in Allium sativum: garlic [Reynaud 1999]
Substrates and products in Allium sativum: (5Z,8Z,11E,13Z,15S)-15-hydroperoxyicosa-5,8,11,13-tetraenoic acid -> 14,15-hepoxilin A3 + 14,15-hepoxilin B3 + H2O (high stereoselectivity, not with 15(R)-substrate; product: mixture of both products) [Reynaud 1999]

Protein in Lasiodiplodia theobromae 2334: i.e. Botryodiplodia theobromae, no activity in strain CBS 122127 [Jerneren 2012]
Natural substrates and products in Lasiodiplodia theobromae 2334: (9R)-hydroperoxy-(10E,12Z,15Z)-octadecatrienoic acid -> 9-hydroxy-10-oxo-(12Z,15Z)-octadecadienoic acid [Jerneren 2012]

Protein in Arabidopsis thaliana Col-0: CYP74B2 (B3LF83) (an aos knockout line, aos-ko gl-1) [Savchenko 2017]
Natural substrates and products in Arabidopsis thaliana Col-0: (9Z,11E,15Z)-(13S)-hydroperoxyoctadeca-9,11,15-trienoate -> (9Z,15Z)-(13S)-12,13-epoxyoctadeca-9,11,15-trienoate + H2O [Savchenko 2017]

Substrates and products in Gaeumannomyces graminis var. graminis: (8R)-hydroperoxy-(9Z,12Z)-octadecadienoic acid -> (7S,8S)-dihydroxy-(9Z,12Z)-octadecadienoic acid + H2O [Su 1998]

Substrates and products in Gaeumannomyces graminis var.graminis: (8R)-hydroperoxy-(9Z,12Z)-octadecadienoic acid -> (7S,8S)-dihydroxy-(9Z,12Z)-octadecadienoic acid + H2O (stereospecific elimination of the pro-S hydrogen from C-7 and intramolecular suprafacial insertion of oxygen at C-7 with retention of the absolute configuration at C-7) [Hamberg 1994]

Natural substrates and products in Lasiodiplodia theobromae CBS 117454 / Lasiodiplodia theobromae CBS 122127: (9R)-hydroperoxy-(10E,12Z,15Z)-octadecatrienoic acid -> 9-hydroxy-10-oxo-(12Z,15Z)-octadecadienoic acid [Jerneren 2012]

References:
[Su 1998] Su, C.; Sahlin, M.; Oliw, E.H. A protein radical and ferryl intermediates are generated by linoleate diol synthase, a ferric hemeprotein with dioxygenase and hydroperoxide isomerase activities (1998), J. Biol. Chem., 273, 20744-20751.
[Hamberg 1994] Hamberg, M.; Zhang, L.Y.; Brodowsky, I.D.; Oliw, E.H. Sequential oxygenation of linoleic acid in the fungus Gaeumannomyces graminis: Stereochemistry of dioxygenase and hydroperoxide isomerase reactions (1994), Arch. Biochem. Biophys., 309, 77-80.
[Kermasha 1986] Kermasha, S.; Van de Voort, F.R.; Metche, M. Conversion of linoleic acid hydroperoxide by French bean hydroperoxide isomerase (1986), J. Food Biochem., 10, 285-303.
[Lulai 1981] Lulai, E.C.; Baker, C.W.; Zimmerman, D.C. Metabolism of linoleic acid by barley lipoxygenase and hydroperoxide isomerase (1981), Plant Physiol., 68, 950-955.
[Hamberg 1993] Hamberg, M.; Gerwick, W.H. Biosynthesis of vicinal dihydroxy fatty acids in the red alga Gracilariopsis menaneiformis: Identification of a sodium-dependent 12-lipoxygenase and a hydroperxide isomerase (1993), Arch. Biochem. Biophys., 305, 115-122.
[Hamberg 1989] Hamberg, M. Fatty acid hydroperoxide isomerase in Saprolegnia parasitica: Structural studies of epoxy alcohols formed from isomeric hydroperoxyoctadecadienoates (1989), Lipids, 24, 249-255.
[Heimann 1973] Heimann, W.; Dresen, P. Uber den enzymatischen Hydroperoxidabbau in Cerealien Enzymcharakterisierung and Reaktionsprodukte (1973), Helv. Chim. Acta, 56, 463-469.
[Reynaud 1999] Reynaud, D.; Ali, M.; Demin, P.; Pace-Asciak, C.R. Formation of 14,15-hepoxilins of the A(3) and B(3) series through a 15-lipoxygenase and hydroperoxide isomerase present in garlic roots (1999), J. Biol. Chem., 274, 28213-28218.
[Yu 2003] Yu, Z.; Schneider, C.; Boeglin, W.E.; Marnett, L.J.; Brash, A.R. The lipoxygenase gene ALOXE3 implicated in skin differentiation encodes a hydroperoxide isomerase (2003), Proc. Natl. Acad. Sci. USA, 100, 9162-9167.
[Kupfer 2001] Kupfer, R.; Liu, S.Y.; Allentoff, A.J.; Thompson, J.A. Comparisons of hydroperoxide isomerase and monooxygenase activities of cytochrome P450 for conversions of allylic hydroperoxides and alcohols to epoxyalcohols and diols: probing substrate reorientation in the active site (2001), Biochemistry, 40, 11490-11501.
[Hamberg 1995] Hamberg, M. Hydroperoxide isomerases (1995), J. Lipid Mediat. Cell Signal., 12, 283-292.
[Chawengsub 2008] Chawengsub, Y.; Aggarwal, N.T.; Nithipatikom, K.; Gauthier, K.M.; Anjaiah, S.; Hammock, B.D.; Falck, J.R.; Campbell, W.B. Identification of 15-hydroxy-11,12-epoxyeicosatrienoic acid as a vasoactive 15-lipoxygenase metabolite in rabbit aorta (2008), Am. J. Physiol. Heart Circ. Physiol., 294, H1348-H1356.
[Siqueira-Junior 2008] Siqueira-Junior, C.L.; Jardim, B.C.; Urmenyi, T.P.; Vicente, A.C.; Hansen, E.; Otsuki, K.; da Cunha, M.; Madureira, H.C.; de Carvalho, D.R.; Jacinto, T. Wound response in passion fruit (Passiflora f. edulis flavicarpa) plants: gene characterization of a novel chloroplast-targeted allene oxide synthase up-regulated by mechanical injury and methyl jasmonate (2008), Plant Cell Rep., 27, 387-397.
[Brash 2009] Brash, A. Mechanistic aspects of CYP74 allene oxide synthases and related cytochrome P450 enzymes (2009), Phytochemistry, 70, 1522-1531.
[Mukhtarova 2011] Mukhtarova, L.S.; Mukhitova, F.K.; Gogolev, Y.V.; Grechkin, A.N. Hydroperoxide lyase cascade in pea seedlings: Non-volatile oxylipins and their age and stress dependent alterations (2011), Phytochemistry, 72, 356-364.
[Jerneren 2012] Jerneren, F.; Eng, F.; Hamberg, M.; Oliw, E.H. Linolenate 9R-dioxygenase and allene oxide synthase activities of Lasiodiplodia theobromae (2012), Lipids, 47, 65-73.
[Toporkova 2013] Toporkova, Y.Y.; Ermilova, V.S.; Gorina, S.S.; Mukhtarova, L.S.; Osipova, E.V.; Gogolev, Y.V.; Grechkin, A.N. Structure-function relationship in the CYP74 family: conversion of divinyl ether synthases into allene oxide synthases by site-directed mutagenesis (2013), FEBS Lett., 587, 2552-2558.
[Hoffmann 2013a] Hoffmann, I.; Jerneren, F.; Oliw, E.H. Expression of fusion proteins of Aspergillus terreus reveals a novel allene oxide synthase (2013), J. Biol. Chem., 288, 11459-11469.
[Brash 2014] Brash, A.R.; Niraula, N.P.; Boeglin, W.E.; Mashhadi, Z. An ancient relative of cyclooxygenase in cyanobacteria is a linoleate 10S-dioxygenase that works in tandem with a catalase-related protein with specific 10S-hydroperoxide lyase activity (2014), J. Biol. Chem., 289, 13101-13111.
[Hoffmann 2013b] Hoffmann, I.; Oliw, E.H. Discovery of a linoleate 9S-dioxygenase and an allene oxide synthase in a fusion protein of Fusarium oxysporum (2013), J. Lipid Res., 54, 3471-3480.
[Teder 2017] Teder, T.; Boeglin, W.E.; Schneider, C.; Brash, A.R. A fungal catalase reacts selectively with the 13S fatty acid hydroperoxide products of the adjacent lipoxygenase gene and exhibits 13S-hydroperoxide-dependent peroxidase activity (2017), Biochim. Biophys. Acta, 1862, 706-715 .
[Savchenko 2017] Savchenko, T.; Yanykin, D.; Khorobrykh, A.; Terentyev, V.; Klimov, V.; Dehesh, K. The hydroperoxide lyase branch of the oxylipin pathway protects against photoinhibition of photosynthesis (2017), Planta, 245, 1179-1192 .